A KEGG ortholog group

## Reactions catalysed
* Long-chain acyl-CoA + 2 NADPH + 2 H+ <=> Long-chain alcohol + 2 NADP+ + CoA (R10104)

## Pathways
* Cutin, suberine and wax biosynthesis (map00073)
* Biosynthesis of secondary metabolites (map01110)

## Functional classification
* Enzymes > 1. Oxidoreductases > 1.2  Acting on the aldehyde or oxo group of donors > 1.2.1  With NAD+ or NADP+ as acceptor > 1.2.1.84  alcohol-forming fatty acyl-CoA reductase (NADPH)

Name of this ortholog: alcohol-forming fatty acyl-CoA reductase
KEGG ortholog K28138
Symbol: acrB
EC: 1.2.1.84

## Genes in model organisms
* Mycobacterium tuberculosis H37Rv: acrA1

## Cross-references
* COG: COG3320 COG0300

## References
* Willis RM et al. Characterization of a fatty acyl-CoA reductase from Marinobacter aquaeolei VT8: a bacterial enzyme catalyzing the reduction of fatty acyl-CoA to fatty alcohol. Biochemistry 50:10550-8 (2011) doi:10.1021/bi2008646
* Lenneman EM et al. Fatty alcohols for wax esters in Marinobacter aquaeolei VT8: two optional routes in the wax biosynthesis pathway. Appl Environ Microbiol 79:7055-62 (2013) doi:10.1128/AEM.02420-13
